Organism: Rhodobacterales
Source: RegPrecise 3
Regulator type: RNA regulatory element
Genomes: Silicibacter TM1040 (1 genes); Sulfitobacter sp. EE-36 (1 genes); Roseovarius nubinhibens ISM (1 genes); Oceanicaulis alexandrii HTCC2633 (3 genes); Hyphomonas neptunium ATCC 15444 (1 genes); Silicibacter pomeroyi DSS-3 (1 genes); Oceanicola batsensis HTCC2597 (1 genes); Rhodobacter sphaeroides 2.4.1 (1 genes); Jannaschia sp. CCS1 (1 genes); Loktanella vestfoldensis SKA53 (1 genes); Oceanicola granulosus HTCC2516 (1 genes); Roseobacter sp. MED193 (1 genes); Roseovarius sp. 217 (1 genes); Rhodobacterales bacterium HTCC2654 (1 genes)

Regulated gene orthologs, most conserved first:
- metY (O-succinylhomoserine sulfhydrylase (EC 2.5.1.48) / O-acetylhomoserine sulfhydrylase (EC 2.5.1.49)): 12 of 14 genomes (TM1040_1938, EE36_17182, ISM_06080, SPO1351, OB2597_07085, RSP_1851, Jann_1854, SKA53_02111, OG2516_07445, MED193_20939, ROS217_17025, RB2654_19698)
- hom (Homoserine dehydrogenase (EC 1.1.1.3)): 1 of 14 genomes (OA2633_08279)
- metX2 (Homoserine O-acetyltransferase (EC 2.3.1.31)): 1 of 14 genomes (OA2633_08274)
- metB (Cystathionine gamma-synthase (EC 2.5.1.48)): 1 of 14 genomes (OA2633_08269)
- metA (Homoserine O-succinyltransferase (EC 2.3.1.46)): 1 of 14 genomes (HNE_3283)

Regulog: SAM_alpha - Rhodobacterales
Biological process: Methionine biosynthesis
Effector: S-adenosylmethionine
Regulator family: RF00521
